EC 4.6.1.20: ribonuclease U2 (BRENDA)
Reaction: [RNA] containing guanosine + H2O = an [RNA fragment]-3'-guanosine-3'-phosphate + a 5'-hydroxy-ribonucleotide-3'-[RNA fragment]
Class: Lyases > Phosphorus-oxygen lyases > Phosphorus-oxygen lyases (only sub-subclass identified to date)
Synonyms: Purine specific endoribonuclease, Ribonuclease U3, RNase U3, RNase U2, Purine-specific ribonuclease, Purine-specific RNase, Pleospora RNase, Trichoderma koningi RNase III, Ribonuclease (purine), YoeB, ribonuclease U2, RNase U2A, ribonuclease U2B, ribonuclease U2A

Protein in Ustilago sphaerogena: smut fungus [Uchida 1971, Uchida 1981, Minato 1979, Uchida 1978, Sato 1975a, Sato 1975b, Kioke 1971, Glitz 1964]; RNU2 (P00654) (CBS 534.71) [Martinez-Ruiz 2000]; RNU2 (P00654) (ATCC 12421 and CBS 534.71) [Martinez-Ruiz 2001]; RNU2 (P00654) [Garcia-Ortega 2005, Alvarez-Garcia 2009, Noguchi 2010b, Noguchi 2010c, Solivio 2018]; studied in [Noguchi 2010a]
Natural substrates and products in Ustilago sphaerogena: RNA + H2O -> ? [Uchida 1971, Uchida 1981, Minato 1979, Uchida 1978, Sato 1975a, Sato 1975b, Kioke 1971, Glitz 1964]
Substrates and products in Ustilago sphaerogena: RNA + H2O -> 3'-Phosphomononucleotides + 3'-phosphooligonucleotides + 2',3'-cyclic nucleotide phosphates (r, preferential cleavage at Ap or Gp) [Uchida 1971, Uchida 1981, Minato 1979, Uchida 1978, Sato 1975a, Sato 1975b, Kioke 1971, Glitz 1964]; RNA containing ApA + H2O -> ? [Uchida 1981, Uchida 1978]; RNA containing ApC + H2O -> ? [Minato 1979, Uchida 1978]; RNA + H2O -> 3'-Phosphomononucleotides + 3'-phosphooligonucleotides + 2',3'-cyclic nucleotide phosphates [Martinez-Ruiz 2000, Martinez-Ruiz 2001]
Metals and ions in Ustilago sphaerogena: Ca2+ (region Asp29-Asp37 winds around a calcium ion) [Noguchi 2010c]
Inhibitors (-) in Ustilago sphaerogena: ethoxyformic anhydride [Sato 1975a]; 2'-AMP [Sato 1975b]; 2'-GMP [Sato 1975b]; 3'-AMP [Sato 1975b]; 5'-AMP [Sato 1975b]; Mg2+ [Glitz 1964]; NaCl [Glitz 1964]; poly-L-lysine [Glitz 1964]; spermidine [Glitz 1964]; spermine [Glitz 1964]
KM in Ustilago sphaerogena: 0.2-0.234 mM for RNA containing ApA [Uchida 1981, Uchida 1978]; 0.3-0.45 mM for RNA containing ApC [Minato 1979, Uchida 1978]; trinucleotides, synthetic substrates [Uchida 1978]; 0.2 mM for RNA (37°C, pH 4.5, recombinant enzyme) [Martinez-Ruiz 2000]; 0.23 mM for RNA (37°C, pH 4.5, fungal enzyme) [Martinez-Ruiz 2000]
Specific activity in Ustilago sphaerogena: specific activity increases 78fold after purification from crude extracts [Martinez-Ruiz 2000]
Function in Ustilago sphaerogena: mechanism of isoaspartate formation within the Asp45-Glu46 sequence of ribonuclease U2, overview. In the succinimide-formation reaction water 219 receives a proton from the N atom of Glu46 as a general base and waters 190 and 220 stabilize the tetrahedral intermediate, and in the succinimide-hydrolysis reaction water 219 provides a proton for the N atom of Glu46 as a general acid [Noguchi 2010a]; formation of isoAsp32 induces a single turn unfolding of the alpha-helix from Asp29 to Asp34, and the region from Asp29 to Arg35 forms a U-shaped loop structure, overview. IsoAsp32 protrudes from the surface of the protein, and the abnormal beta-peptide bond in the main-chain and alpha-carboxylate in the side-chain is fully exposed. The structure suggests that the deamidation of the Asn and the isoAsp formation in proteins could confer immunogenicity [Noguchi 2010b]; Asn32 of RNase U2A rapidly deaminates and isomerizes in alkaline conditions, conformational mechanism, overview. In solution, the region around Asn32-Gly33 is likely to be in equilibrium between multiple conformers with deamination of Asn32 proceeding when the region adopts an extended conformation [Noguchi 2010c]
Localisation in Ustilago sphaerogena: extracellular [Uchida 1971, Uchida 1981, Minato 1979, Sato 1975b, Garcia-Ortega 2005]
Variants in Ustilago sphaerogena: C1S/C54S (lacking one disulfide bridge, 60% of wild-type activity) [Alvarez-Garcia 2009]; H101Q (devoid of detectable activity) [Alvarez-Garcia 2009]; E49A (mutant with non-specific ribonuclease activity and a tendency to undercut RNA) [Solivio 2018]
Subunits in Ustilago sphaerogena: x * 11000, SDS-PAGE of nonreduced protein, x * 22000, SDS-PAGE of reduced protein [Garcia-Ortega 2005]; protein does not bind SDS under SDS-PAGE conditions. Electrophoretic mobility of the nonreduced protein roughly corresponds to its molecular mass, while migration of the reduced protein would be in accordance with the expected molecular mass of the dimer [Garcia-Ortega 2005]; monomer [Alvarez-Garcia 2009]; formation of isoAsp32 induces a single turn unfolding of the alpha-helix from Asp29 to Asp34, and the region from Asp29 to Arg35 forms a U-shaped loop structure, overview [Noguchi 2010b]
Molecular weight in Ustilago sphaerogena: 10000 Da (Ustilago sphaerogena, amino acid analysis) [Uchida 1971]; 12400 Da (Ustilago sphaerogena, sedimentation equilibrium) [Uchida 1981]; 12490 Da [Martinez-Ruiz 2001]; 11000 Da (x * 11000, SDS-PAGE of nonreduced protein, x * 22000, SDS-PAGE of reduced protein) [Garcia-Ortega 2005]; 22000 Da (x * 11000, SDS-PAGE of nonreduced protein, x * 22000, SDS-PAGE of reduced protein) [Garcia-Ortega 2005]; 12590 Da (mutant C1S/C54S, MALDI-TOF) [Alvarez-Garcia 2009]; 13030 Da (wild type, MALDI-TOF) [Alvarez-Garcia 2009]; 13330 Da (mutant H101Q, MALDI-TOF, posttranslational modification suggested) [Alvarez-Garcia 2009]
pH optimum in Ustilago sphaerogena: 4.5 (RNA) [Uchida 1971]; 4-4.5 (adenosine 2',3'-cyclic phosphate + uridine) [Kioke 1971]; 7-7.5 (RNA) [Glitz 1964]; 5 [Martinez-Ruiz 2001]
pI in Ustilago sphaerogena: 4.7-4.8 [Martinez-Ruiz 2001]; 3.84 [Garcia-Ortega 2005]
Thermal stability in Ustilago sphaerogena: 80 °C (unstable above) [Uchida 1971]; 100 °C (unstable above) [Glitz 1964]
Storage in Ustilago sphaerogena: 3 Months, 0-4°C [Glitz 1964]
Crystal structure in Ustilago sphaerogena: ribonuclease U2 complexed with adenosine 3'-monophosphate, hanging drop vapour diffusion method, 0.005 ml of protein solution containing 20 mg/ml RNase U2A and 8 mM adenosine 3'-monophosphate, pH 4.5, is mixed with 0.005 ml of reservoir solution containing 12.5% w/w PEG 8000, 200 mM calcium acetate, 100 mM sodium cacodylate, pH 3.75, 12.5% w/w PEG 8000, equilibration against 0.4 ml reservoir solution, 20°C, 3 days, X-ray diffraction structure determination and analysis at 0.96-0.99 A resolution [Noguchi 2010a]; isoAsp containing ribonuclease U2B, hanging drop vapor diffusion method, 0.004 ml of 10 mg/ml protein in 50 mM sodium citrate, pH 4.5, containing 50 mM sodium chloride, are mixed with 0.004 ml of reservoir solution containing 0.84 M sodium dihydrogen phosphate and 1.26 M dipotassium hydrogen phosphate, pH 6.9, equilibration against 0.4 ml reservoir solution, 20°C, 2 days, X-ray diffraction structure determination and analysis at 1.32 A resolution [Noguchi 2010b]; RNase U2A in complex with 2'-adenylic acid and Ca2+ ions, X-ray diffraction structure determination and analysis at 1.03 A resolution [Noguchi 2010c]
Cloning in Ustilago sphaerogena: expression in Escherichia coli and Pichia pastoris [Martinez-Ruiz 2000]; expression in Pichia pastoris [Martinez-Ruiz 2001]; expressed in Pichia pastoris, different signal-peptide cleavage processing sites for different recombinant proteins [Alvarez-Garcia 2009]
Purification in Ustilago sphaerogena: purification of recombinant enzyme using several chromatographic steps, including affinity chromatography on 2´-5'-ADP-Sepharose [Martinez-Ruiz 2000]; purification of recombinant enzyme using several chromatographic steps, including DEAE-cellulose and affinity chromatography on 2'-5'-ADP-Sepharose [Martinez-Ruiz 2001]; native RNase U2A by anion-exchange and 5'-adenylate aminohexyl affinity chromatography [Noguchi 2010a, Noguchi 2010b]
Application in Ustilago sphaerogena: analysis (improvement of RNA modification mapping sequence coverage by LC-MS. The non-specific ribonuclease activity RNase U2 E49A substitution mutant provides increased sequence coverage of substrate RNA during modification mapping. Data analysis software is modified to account for non-specific digestion. This combination allows efficient and accurate RNA modification mapping) [Solivio 2018]
Names used in Ustilago sphaerogena: RNase U2 [Martinez-Ruiz 2000, Martinez-Ruiz 2001, Alvarez-Garcia 2009]; ribonuclease U2 [Alvarez-Garcia 2009]; RNase U2A [Noguchi 2010a, Noguchi 2010c]; ribonuclease U2B [Noguchi 2010b]; ribonuclease U2A [Noguchi 2010c]

Protein in Escherichia coli: studied in [Kamada 2005]
Substrates and products in Escherichia coli: YoeB toxin has in vitro Rnase activity that preferentially cleaves at the 3-end of purine ribonucleotides [Kamada 2005]
Variants in Escherichia coli: H83Q (no enzymic activity) [Kamada 2005]; R65A (no enzymic activity) [Kamada 2005]; Y84A (no enzymic activity) [Kamada 2005]; Y84F (reduced enzymic activity) [Kamada 2005]
Crystal structure in Escherichia coli: heterotrimeric complex of (YefM)2-YoeB antitoxin-toxin pair and free YoeB structure. Conformational rearrangement of YoeB RNase catalytic site upon binding of YefM [Kamada 2005]
Names used in Escherichia coli: YoeB [Kamada 2005]

Protein in Schizosaccharomyces pombe: studied in [Nabavi 2010a, Nabavi 2010b]
Function in Schizosaccharomyces pombe: physiological function (the endonuclease cleavage of many small nuclear RNAs is equally important in terminating the transcription of the U2 snRNA in Schizosaccharomyces pombe. Reversed torpedoes model for the termination and maturation of the U2 snRNA, the Pac1 endonuclease cleavage provides entry sites for the 3' and 5' exonuclease activities, leading to RNA maturation in one direction and transcript termination in the other) [Nabavi 2010a]; cleavage in the U3 snoRNA transcripts of Schizosaccharomyces pombe can induce transcript termination, the degree of cleavage correlates closely with both RNA maturation and transcript termination. the RNase III-like endonuclease, Pac1, and the nuclear 50-exonuclease, Dhp1p, are essential for RNA production and transcript termination, supporting a reversed torpedoes model in which the endonuclease cut allows 5'- and 3'-exonuclease activities access to the transcript, leading simultaneously to transcript termination in one direction and RNA maturation in the other [Nabavi 2010b]
Cloning in Schizosaccharomyces pombe: Pac1 endonuclease cleavage is required for U3 snoRNA gene transcription termination and RNA maturation, the degree of cleavage correlates closely with both RNA maturation and transcript termination. U3B snoRNA gene expression system containing a tagged Schizosaccharomyces pombe snU32 locus expressed under its own promoter and the dominant plasmid-derived U3B snoRNA [Nabavi 2010b]

Protein in synthetic construct: secY (P77964) (derived from Ustilago sphaerogena) [Houser 2015]
Cloning in synthetic construct: overexpression of the synthetic gene for RNase U2 in Escherichia coli [Houser 2015]
Application in synthetic construct: analysis (bacteriophage lambda protein phosphatase and recombinant RNase U2 can be used to generate RNase digestion products amenable to liquid chromatography-tandem mass spectrometry analysis, which can be used to determine the presence and location of modified ribonucleosides in RNA samples) [Houser 2015]
Names used in synthetic construct: RNase U2 [Houser 2015]

Protein in Ustilago sphaerogena CBS 534.71: RNU2 (P00654) (CBS 534.71) [Martinez-Ruiz 2000]
Substrates and products in Ustilago sphaerogena CBS 534.71: RNA + H2O -> 3'-Phosphomononucleotides + 3'-phosphooligonucleotides + 2',3'-cyclic nucleotide phosphates [Martinez-Ruiz 2000]

Protein in Schizosaccharomyces pombe GP969: studied in [Nabavi 2010a, Nabavi 2010b]

References:
[Uchida 1971] Uchida, T.; Egami, F. Microbial ribonucleases with special reference to RNases T1, T2, N1, and U2 (1971), The Enzymes, 3rd Ed. (Boyer, P. D. , ed. ), 4, 205-250.
[Uchida 1981] Uchida, T.; Shibata, Y. An affinity adsorbent, 5-adenylate-aminohexyl-sepharose. I. Purification and properties of two forms of RNase U2 (1981), J. Biochem., 90, 463-471.
[Minato 1979] Minato, S.; Hirai, A. Characterization of Ustilago Ribonuclease U2. Effects of chemical modification at glutamic acid-61 and cystine-1 and of organic solvents on the enzymatic activity (1979), J. Biochem., 85, 327-334.
[Uchida 1978] Uchida, T.; Machida, C. The specificity for dinucleoside monophosphates of RNase U2 and urea-treated RNase U2 (1978), Nucleic Acids Res., 1 Suppl 2, 409-413.
[Sato 1975a] Sato, S.; Uchida, T. Ethoxyformylation of ribonuclease U2 form Ustilago sphaerogena (1975), J. Biochem., 77, 795-800.
[Sato 1975b] Sato, S.; Uchida, T. On the interaction of ribonuclease U-2 and substrate analogues (1975), Biochim. Biophys. Acta, 383, 168-177.
[Kioke 1971] Kioke, T.; Uchida, T.; Egami, F. Synthesis of adenylyl-(3,5)-nucleosides, adenylyl-(3,5)-guanosine 2,3-cyclic phosphate, and oligoadenylic acids by ribonuclease U2 (1971), J. Biochem., 69, 111-117.
[Glitz 1964] Glitz, D.G.; Dekker, C.A. A ribonuclease from Ustilago sphaerogena. I. Purification and properties of the enzyme (1964), Biochemistry, 3, 1391-1399.
[Martinez-Ruiz 2000] Martinez-Ruiz, A.; Garcia-Ortega, L.; Kao, R.; Onaderra, M.; Mancheno, J.M.; Davies, J.; Martinez del Pozo, A.; Gavilanes, J.G. Ribonuclease U2: cloning, production in Pichia pastoris and affinity chromatography purification of the active recombinant protein (2000), FEMS Microbiol. Lett., 189, 165-169.
[Martinez-Ruiz 2001] Martinez-Ruiz, A.; Garcia-Ortega, L.; Kao, R.; Lacadena, J.; Onaderra, M.; Mancheno, J.M.; Davies, J.; Del Pozo, A.M.; Gavilanes, J.G. RNase U2 and alpha-sarcin: a study of relationships (2001), Methods Enzymol., 341, 335-351.
[Garcia-Ortega 2005] Garcia-Ortega, L.; De los Rios, V.; Martinez-Ruiz, A.; Onaderra, M.; Lacadena, J.; Martinez del Pozo, A.; Gavilanes, J.G. Anomalous electrophoretic behavior of a very acidic protein: ribonuclease U2 (2005), Electrophoresis, 26, 3407-3413.
[Kamada 2005] Kamada, K.; Hanaoka, F. Conformational change in the catalytic site of the ribonuclease YoeB toxin by YefM antitoxin (2005), Mol. Cell, 19, 497-509.
[Alvarez-Garcia 2009] Alvarez-Garcia, E.; Garcia-Ortega, L.; De los Rios, V.; Gavilanes, J.G.; Martinez-del-Pozo, A. Influence of key residues on the heterologous extracellular production of fungal ribonuclease U2 in the yeast Pichia pastoris (2009), Protein Expr. Purif., 65, 223-229.
[Noguchi 2010a] Noguchi, S. Isomerization mechanism of aspartate to isoaspartate implied by structures of Ustilago sphaerogena ribonuclease U2 complexed with adenosine 3'-monophosphate (2010), Acta Crystallogr. Sect. D, 66, 843-849.
[Nabavi 2010a] Nabavi, S.; Nazar, R.N. Cleavage-induced termination in U2 snRNA gene expression (2010), Biochem. Biophys. Res. Commun., 393, 461-465.
[Noguchi 2010b] Noguchi, S. Structural changes induced by the deamidation and isomerization of asparagine revealed by the crystal structure of Ustilago sphaerogena ribonuclease U2B (2010), Biopolymers, 93, 1003-1010.
[Nabavi 2010b] Nabavi, S.; Nazar, R.N. Pac1 endonuclease and Dhp1p 5'-3' exonuclease are required for U3 snoRNA termination in Schizosaccharomyces pombe (2010), FEBS Lett., 584, 3436-3441.
[Noguchi 2010c] Noguchi, S. Conformational variation revealed by the crystal structure of RNase U2A complexed with Ca ion and 2'-adenylic acid at 1.03 A resolution (2010), Protein Pept. Lett., 17, 1559-1561.
[Houser 2015] Houser, W.M.; Butterer, A.; Addepalli, B.; Limbach, P.A. Combining recombinant ribonuclease U2 and protein phosphatase for RNA modification mapping by liquid chromatography-mass spectrometry (2015), Anal. Biochem., 478, 52-58 .
[Solivio 2018] Solivio, B.; Yu, N.; Addepalli, B.; Limbach, P.A. Improving RNA modification mapping sequence coverage by LC-MS through a nonspecific RNase U2-E49A mutant (2018), Anal. Chim. Acta, 1036, 73-79 .